Pathway figure: APC forms three distinct complexes in endothelial cells
Paper: Adenomatous Polyposis Coli Regulates Endothelial Cell Migration Independent of Roles in β-Catenin Signaling and Cell–Cell Adhesion. Elizabeth S. Harris, et al. Mol Biol Cell. 2010 Aug 1;21(15):2611-2623. PMC2912348, F7
Automatic matches of the figure's words to Homo sapiens gene names (unchecked): ACTA2, SOAT1, ACTA1, ACTG1, ACTG2, ACTC1, APC, ACTB

Caption: APC forms three distinct complexes in endothelial cells. APC localizes to in punctate clusters at membrane extensions, where microtubule (MT) plus ends are focused, and at the lateral plasma membrane with actin and cell–cell adhesion proteins. These two populations of APC comprise three distinct molecular complexes. Clusters, which promote directed cell migration, are comprised of GSK3β/CKI-P-APC (APCP) and GSK3β/CKI-P-βcat (βcatP) and are turned over rapidly through the proteasome. At the lateral membrane, GSK3β/CKI-P-APC and GSK3β/CKI-P-βcat associate separately from adherens junction complex and may be degraded in part by a nonproteasomal pathway, whereas non-GSK3β/CKI-phosphorylated complexes of APC and β-catenin are relatively stable. GSK3β/CKI-P-APC and GSK3β/CKI-P-βcat can relocalize from the lateral membrane into clusters upon disruption of cell–cell adhesion.
